fosetyl-Al
Magallana gigas, Comparative Toxicogenomics Database, MeSH C053504

Interactions in context:
- [alachlor co-treated with metolachlor co-treated with Atrazine co-treated with terbutylazine co-treated with Diuron co-treated with fosetyl-Al co-treated with Carbaryl co-treated with Glyphosate] results in increased activity of CAT protein (PMID 22012874)
- [alachlor co-treated with metolachlor co-treated with Atrazine co-treated with terbutylazine co-treated with Diuron co-treated with fosetyl-Al co-treated with Carbaryl co-treated with Glyphosate] results in increased activity of GLUL protein (PMID 22012874)

Effects on cell and tissue processes:
- [alachlor co-treated with metolachlor co-treated with Atrazine co-treated with terbutylazine co-treated with Diuron co-treated with fosetyl-Al co-treated with Carbaryl co-treated with Glyphosate] results in increased cellular response to DNA damage stimulus (PMID 22012874)
- [alachlor co-treated with metolachlor co-treated with Atrazine co-treated with terbutylazine co-treated with Diuron co-treated with fosetyl-Al co-treated with Carbaryl co-treated with Glyphosate] results in increased glutathione transferase activity (PMID 22012874)
